# Deacylation: reactions of human microbiome metabolites

Source: MiMeDB, the Microbial Metabolites Database

## Reactions (main precursor => main product)
CL(10:0/10:0/16:1(9Z)/28:1(9Z)) => Capric acid; enzyme: Cardiolipin-specific deacylase 1, mitochondrial; found in 1 microbe; source PathBank
CL(10:0/10:0/16:1(9Z)/30:0) => Capric acid; enzyme: Cardiolipin-specific deacylase 1, mitochondrial; found in 1 microbe; source PathBank
CL(10:0/10:0/18:0/20:0) => Capric acid; enzyme: Cardiolipin-specific deacylase 1, mitochondrial; found in 1 microbe; source PathBank
CL(10:0/10:0/18:0/22:0) => Capric acid; enzyme: Cardiolipin-specific deacylase 1, mitochondrial; found in 1 microbe; source PathBank
CL(10:0/10:0/18:0/22:1(11Z)) => Capric acid; enzyme: Cardiolipin-specific deacylase 1, mitochondrial; found in 1 microbe; source PathBank
CL(10:0/10:0/18:0/22:1(9Z)) => Capric acid; enzyme: Cardiolipin-specific deacylase 1, mitochondrial; found in 1 microbe; source PathBank
CL(10:0/10:0/18:0/24:0) => Capric acid; enzyme: Cardiolipin-specific deacylase 1, mitochondrial; found in 1 microbe; source PathBank
CL(10:0/10:0/18:0/24:1(11Z)) => Capric acid; enzyme: Cardiolipin-specific deacylase 1, mitochondrial; found in 1 microbe; source PathBank
CL(10:0/10:0/18:0/24:1(9Z)) => Capric acid; enzyme: Cardiolipin-specific deacylase 1, mitochondrial; found in 1 microbe; source PathBank
CL(10:0/10:0/18:0/26:0) => Capric acid; enzyme: Cardiolipin-specific deacylase 1, mitochondrial; found in 1 microbe; source PathBank
CL(10:0/10:0/18:0/26:1(11Z)) => Capric acid; enzyme: Cardiolipin-specific deacylase 1, mitochondrial; found in 1 microbe; source PathBank
CL(10:0/10:0/18:0/26:1(9Z)) => Capric acid; enzyme: Cardiolipin-specific deacylase 1, mitochondrial; found in 1 microbe; source PathBank
CL(10:0/10:0/18:0/28:0) => Capric acid; enzyme: Cardiolipin-specific deacylase 1, mitochondrial; found in 1 microbe; source PathBank
CL(10:0/10:0/18:0/28:1(11Z)) => Capric acid; enzyme: Cardiolipin-specific deacylase 1, mitochondrial; found in 1 microbe; source PathBank
CL(10:0/10:0/18:0/28:1(9Z)) => Capric acid; enzyme: Cardiolipin-specific deacylase 1, mitochondrial; found in 1 microbe; source PathBank
CL(10:0/10:0/18:0/30:0) => Capric acid; enzyme: Cardiolipin-specific deacylase 1, mitochondrial; found in 1 microbe; source PathBank
CL(10:0/10:0/18:1(11Z)/22:0) => Capric acid; enzyme: Cardiolipin-specific deacylase 1, mitochondrial; found in 1 microbe; source PathBank
CL(10:0/10:0/18:1(11Z)/22:1(11Z)) => Capric acid; enzyme: Cardiolipin-specific deacylase 1, mitochondrial; found in 1 microbe; source PathBank
CL(10:0/10:0/18:1(11Z)/22:1(9Z)) => Capric acid; enzyme: Cardiolipin-specific deacylase 1, mitochondrial; found in 1 microbe; source PathBank
CL(10:0/10:0/18:1(11Z)/24:0) => Capric acid; enzyme: Cardiolipin-specific deacylase 1, mitochondrial; found in 1 microbe; source PathBank
CL(10:0/10:0/18:1(11Z)/24:1(11Z)) => Capric acid; enzyme: Cardiolipin-specific deacylase 1, mitochondrial; found in 1 microbe; source PathBank
CL(10:0/10:0/18:1(11Z)/24:1(9Z)) => Capric acid; enzyme: Cardiolipin-specific deacylase 1, mitochondrial; found in 1 microbe; source PathBank
CL(10:0/10:0/18:1(11Z)/26:0) => Capric acid; enzyme: Cardiolipin-specific deacylase 1, mitochondrial; found in 1 microbe; source PathBank
CL(10:0/10:0/18:1(11Z)/26:1(11Z)) => Capric acid; enzyme: Cardiolipin-specific deacylase 1, mitochondrial; found in 1 microbe; source PathBank
CL(10:0/10:0/18:1(11Z)/26:1(9Z)) => Capric acid; enzyme: Cardiolipin-specific deacylase 1, mitochondrial; found in 1 microbe; source PathBank
CL(10:0/10:0/18:1(11Z)/28:0) => Capric acid; enzyme: Cardiolipin-specific deacylase 1, mitochondrial; found in 1 microbe; source PathBank
CL(10:0/10:0/18:1(11Z)/28:1(11Z)) => Capric acid; enzyme: Cardiolipin-specific deacylase 1, mitochondrial; found in 1 microbe; source PathBank
CL(10:0/10:0/18:1(11Z)/28:1(9Z)) => Capric acid; enzyme: Cardiolipin-specific deacylase 1, mitochondrial; found in 1 microbe; source PathBank
CL(10:0/10:0/18:1(11Z)/30:0) => Capric acid; enzyme: Cardiolipin-specific deacylase 1, mitochondrial; found in 1 microbe; source PathBank
CL(10:0/10:0/18:1(9Z)/22:0) => Capric acid; enzyme: Cardiolipin-specific deacylase 1, mitochondrial; found in 1 microbe; source PathBank
CL(10:0/10:0/18:1(9Z)/22:1(11Z)) => Capric acid; enzyme: Cardiolipin-specific deacylase 1, mitochondrial; found in 1 microbe; source PathBank
CL(10:0/10:0/18:1(9Z)/22:1(9Z)) => Capric acid; enzyme: Cardiolipin-specific deacylase 1, mitochondrial; found in 1 microbe; source PathBank
CL(10:0/10:0/18:1(9Z)/24:0) => Capric acid; enzyme: Cardiolipin-specific deacylase 1, mitochondrial; found in 1 microbe; source PathBank
CL(10:0/10:0/18:1(9Z)/24:1(11Z)) => Capric acid; enzyme: Cardiolipin-specific deacylase 1, mitochondrial; found in 1 microbe; source PathBank
CL(10:0/10:0/18:1(9Z)/24:1(9Z)) => Capric acid; enzyme: Cardiolipin-specific deacylase 1, mitochondrial; found in 1 microbe; source PathBank
CL(10:0/10:0/18:1(9Z)/26:0) => Capric acid; enzyme: Cardiolipin-specific deacylase 1, mitochondrial; found in 1 microbe; source PathBank
CL(10:0/10:0/18:1(9Z)/26:1(11Z)) => Capric acid; enzyme: Cardiolipin-specific deacylase 1, mitochondrial; found in 1 microbe; source PathBank
CL(10:0/10:0/18:1(9Z)/26:1(9Z)) => Capric acid; enzyme: Cardiolipin-specific deacylase 1, mitochondrial; found in 1 microbe; source PathBank
CL(10:0/10:0/18:1(9Z)/28:0) => Capric acid; enzyme: Cardiolipin-specific deacylase 1, mitochondrial; found in 1 microbe; source PathBank
CL(10:0/10:0/18:1(9Z)/28:1(11Z)) => Capric acid; enzyme: Cardiolipin-specific deacylase 1, mitochondrial; found in 1 microbe; source PathBank
CL(10:0/10:0/18:1(9Z)/28:1(9Z)) => Capric acid; enzyme: Cardiolipin-specific deacylase 1, mitochondrial; found in 1 microbe; source PathBank
CL(10:0/10:0/18:1(9Z)/30:0) => Capric acid; enzyme: Cardiolipin-specific deacylase 1, mitochondrial; found in 1 microbe; source PathBank
CL(10:0/10:0/20:0/20:1(11Z)) => Capric acid; enzyme: Cardiolipin-specific deacylase 1, mitochondrial; found in 1 microbe; source PathBank
CL(10:0/10:0/20:0/20:1(13Z)) => Capric acid; enzyme: Cardiolipin-specific deacylase 1, mitochondrial; found in 1 microbe; source PathBank
CL(10:0/10:0/20:0/22:0) => Capric acid; enzyme: Cardiolipin-specific deacylase 1, mitochondrial; found in 1 microbe; source PathBank
CL(10:0/10:0/20:0/22:1(11Z)) => Capric acid; enzyme: Cardiolipin-specific deacylase 1, mitochondrial; found in 1 microbe; source PathBank
CL(10:0/10:0/20:0/22:1(9Z)) => Capric acid; enzyme: Cardiolipin-specific deacylase 1, mitochondrial; found in 1 microbe; source PathBank
CL(10:0/10:0/20:0/24:0) => Capric acid; enzyme: Cardiolipin-specific deacylase 1, mitochondrial; found in 1 microbe; source PathBank
CL(10:0/10:0/20:0/24:1(11Z)) => Capric acid; enzyme: Cardiolipin-specific deacylase 1, mitochondrial; found in 1 microbe; source PathBank
CL(10:0/10:0/20:0/24:1(9Z)) => Capric acid; enzyme: Cardiolipin-specific deacylase 1, mitochondrial; found in 1 microbe; source PathBank
CL(10:0/10:0/20:0/26:0) => Capric acid; enzyme: Cardiolipin-specific deacylase 1, mitochondrial; found in 1 microbe; source PathBank
CL(10:0/10:0/20:0/26:1(11Z)) => Capric acid; enzyme: Cardiolipin-specific deacylase 1, mitochondrial; found in 1 microbe; source PathBank
CL(10:0/10:0/20:0/26:1(9Z)) => Capric acid; enzyme: Cardiolipin-specific deacylase 1, mitochondrial; found in 1 microbe; source PathBank
CL(10:0/10:0/20:0/28:0) => Capric acid; enzyme: Cardiolipin-specific deacylase 1, mitochondrial; found in 1 microbe; source PathBank
CL(10:0/10:0/20:0/28:1(11Z)) => Capric acid; enzyme: Cardiolipin-specific deacylase 1, mitochondrial; found in 1 microbe; source PathBank
CL(10:0/10:0/20:0/28:1(9Z)) => Capric acid; enzyme: Cardiolipin-specific deacylase 1, mitochondrial; found in 1 microbe; source PathBank
CL(10:0/10:0/20:0/30:0) => Capric acid; enzyme: Cardiolipin-specific deacylase 1, mitochondrial; found in 1 microbe; source PathBank
CL(10:0/10:0/20:1(11Z)/22:0) => Capric acid; enzyme: Cardiolipin-specific deacylase 1, mitochondrial; found in 1 microbe; source PathBank
CL(10:0/10:0/20:1(11Z)/22:1(11Z)) => Capric acid; enzyme: Cardiolipin-specific deacylase 1, mitochondrial; found in 1 microbe; source PathBank
CL(10:0/10:0/20:1(11Z)/22:1(9Z)) => Capric acid; enzyme: Cardiolipin-specific deacylase 1, mitochondrial; found in 1 microbe; source PathBank
CL(10:0/10:0/20:1(11Z)/24:0) => Capric acid; enzyme: Cardiolipin-specific deacylase 1, mitochondrial; found in 1 microbe; source PathBank
CL(10:0/10:0/20:1(11Z)/24:1(11Z)) => Capric acid; enzyme: Cardiolipin-specific deacylase 1, mitochondrial; found in 1 microbe; source PathBank
CL(10:0/10:0/20:1(11Z)/24:1(9Z)) => Capric acid; enzyme: Cardiolipin-specific deacylase 1, mitochondrial; found in 1 microbe; source PathBank
CL(10:0/10:0/20:1(11Z)/26:0) => Capric acid; enzyme: Cardiolipin-specific deacylase 1, mitochondrial; found in 1 microbe; source PathBank
CL(10:0/10:0/20:1(11Z)/26:1(11Z)) => Capric acid; enzyme: Cardiolipin-specific deacylase 1, mitochondrial; found in 1 microbe; source PathBank
CL(10:0/10:0/20:1(11Z)/26:1(9Z)) => Capric acid; enzyme: Cardiolipin-specific deacylase 1, mitochondrial; found in 1 microbe; source PathBank
CL(10:0/10:0/20:1(11Z)/28:0) => Capric acid; enzyme: Cardiolipin-specific deacylase 1, mitochondrial; found in 1 microbe; source PathBank
CL(10:0/10:0/20:1(11Z)/28:1(11Z)) => Capric acid; enzyme: Cardiolipin-specific deacylase 1, mitochondrial; found in 1 microbe; source PathBank
CL(10:0/10:0/20:1(11Z)/28:1(9Z)) => Capric acid; enzyme: Cardiolipin-specific deacylase 1, mitochondrial; found in 1 microbe; source PathBank
CL(10:0/10:0/20:1(11Z)/30:0) => Capric acid; enzyme: Cardiolipin-specific deacylase 1, mitochondrial; found in 1 microbe; source PathBank
CL(10:0/10:0/20:1(13Z)/22:0) => Capric acid; enzyme: Cardiolipin-specific deacylase 1, mitochondrial; found in 1 microbe; source PathBank
CL(10:0/10:0/20:1(13Z)/22:1(11Z)) => Capric acid; enzyme: Cardiolipin-specific deacylase 1, mitochondrial; found in 1 microbe; source PathBank
CL(10:0/10:0/20:1(13Z)/22:1(9Z)) => Capric acid; enzyme: Cardiolipin-specific deacylase 1, mitochondrial; found in 1 microbe; source PathBank
CL(10:0/10:0/20:1(13Z)/24:0) => Capric acid; enzyme: Cardiolipin-specific deacylase 1, mitochondrial; found in 1 microbe; source PathBank
CL(10:0/10:0/20:1(13Z)/24:1(11Z)) => Capric acid; enzyme: Cardiolipin-specific deacylase 1, mitochondrial; found in 1 microbe; source PathBank
CL(10:0/10:0/20:1(13Z)/24:1(9Z)) => Capric acid; enzyme: Cardiolipin-specific deacylase 1, mitochondrial; found in 1 microbe; source PathBank
CL(10:0/10:0/20:1(13Z)/26:0) => Capric acid; enzyme: Cardiolipin-specific deacylase 1, mitochondrial; found in 1 microbe; source PathBank
CL(10:0/10:0/20:1(13Z)/26:1(11Z)) => Capric acid; enzyme: Cardiolipin-specific deacylase 1, mitochondrial; found in 1 microbe; source PathBank
CL(10:0/10:0/20:1(13Z)/26:1(9Z)) => Capric acid; enzyme: Cardiolipin-specific deacylase 1, mitochondrial; found in 1 microbe; source PathBank
CL(10:0/10:0/20:1(13Z)/28:0) => Capric acid; enzyme: Cardiolipin-specific deacylase 1, mitochondrial; found in 1 microbe; source PathBank